Pathway: S-adenosyl-L-methionine biosynthesis
Organism: Buchnera aphidicola subsp. Schizaphis graminum (strain Sg)

Class: Amino-acid biosynthesis

Sub-pathway: S-adenosyl-L-methionine from L-methionine
Step 1 of 1: S-adenosylmethionine synthase, gene metK (BUsg_393), UniProt Q8K9E5, EC 2.5.1.6
  L-methionine + ATP + H2O = S-adenosyl-L-methionine + phosphate + diphosphate [RHEA:21080]
  Cofactors: Mg(2+), K(+)
  Location: Cytoplasm
  Evidence for the pathway: by sequence model
